Targeted regulation of pyroptosis by the NLRP3 inflammasome: mechanistic insights
NLRP3 Inflammasome‐Mediated Pyroptosis in Osteoporosis: Osteoimmune Mechanisms and Therapeutic Targeting. Jiaxuan Fan, et al. J Cell Mol Med. 2025 Aug;29(16). PMC12377405, F2

Targeted regulation of pyroptosis by the NLRP3 inflammasome: mechanistic insights. The assembly of the NLRP3 inflammasome is divided into start‐up and activation stages. The first stage contains classical and non‐classical mechanisms involved in pyroptosis. TLRs in the classical pathway sense fine internal and external stimuli, initiate the NF‐κB/NLRP3 cascade reaction to target inflammasome initiation, leading to Caspase‐1 cleavage. In the atypical pathway, LPS activates Caspase‐4/5/11, lyses GSDMD, promotes the production of IL‐1β and IL‐18 and induces NLRP3 inflammasome loading. In the second stage, ion imbalance, mechanical stimulation and abnormal mitochondrial oxidative phosphorylation stimulate Caspase‐1 activation, cleaving pro‐IL‐1β and pro‐IL‐1β into mature forms, promoting downstream inflammatory cascades and pyroptosis

Candidate Homo sapiens genes, from OCR of the figure and alias matching: GSDMD, NLRP3, NEK7, IL18
